Pathway: adenosylcobalamin biosynthesis
Organism: Picrophilus torridus (strain ATCC 700027 / DSM 9790 / JCM 10055 / NBRC 100828 / KAW 2/3)

Class: Cofactor biosynthesis

Member: Probable cobyric acid synthase, gene cobQ (PTO0812), UniProt Q6L0V5
  Function: Catalyzes amidations at positions B, D, E, and G on adenosylcobyrinic A,C-diamide. NH(2) groups are provided by glutamine, and one molecule of ATP is hydrogenolyzed for each amidation.
  Evidence for the pathway: by sequence model

Sub-pathway: cob(II)yrinate a,c-diamide from sirohydrochlorin (anaerobic route)
Step 6 of 10: Cobalt-precorrin-5B C(1)-methyltransferase, gene cbiD (PTO0110), UniProt Q3V8B2, EC 2.1.1.195
  Co-precorrin-5B + S-adenosyl-L-methionine = Co-precorrin-6A + S-adenosyl-L-homocysteine [RHEA:26285]
  Function: Catalyzes the methylation of C-1 in cobalt-precorrin-5B to form cobalt-precorrin-6A.
  Evidence for the pathway: by sequence model
Step 10 of 10: Cobyrinate a,c-diamide synthase, gene cbiA (PTO0108), UniProt Q6L2V8, EC 6.3.5.11
  cob(II)yrinate + 2 L-glutamine + 2 ATP + 2 H2O = cob(II)yrinate a,c diamide + 2 L-glutamate + 2 ADP + 2 phosphate + 2 H(+) [RHEA:26289]
  Cofactors: Mg(2+)
  Evidence for the pathway: by sequence model

Sub-pathway: adenosylcobalamin from cob(II)yrinate a,c-diamide
Step 7 of 7: Adenosylcobinamide-GDP ribazoletransferase, gene cobS (PTO0693), UniProt Q6L174, EC 2.7.8.26
  alpha-ribazole + adenosylcob(III)inamide-GDP = adenosylcob(III)alamin + GMP + H(+) [RHEA:16049]
  alpha-ribazole 5'-phosphate + adenosylcob(III)inamide-GDP = adenosylcob(III)alamin 5'-phosphate + GMP + H(+) [RHEA:23560]
  Cofactors: Mg(2+)
  Location: Cell membrane; Multi-pass membrane protein
  Function: Joins adenosylcobinamide-GDP and alpha-ribazole to generate adenosylcobalamin (Ado-cobalamin). Also synthesizes adenosylcobalamin 5'-phosphate from adenosylcobinamide-GDP and alpha-ribazole 5'-phosphate.
  Evidence for the pathway: by sequence model
